Compound: Cyclohexane
KEGG compound C11249

[Properties]
Formula: C6H12
Exact mass: 84.0939
Mol weight: 84.16

[Reactions]
Cyclohexane + Oxygen + NADH + H+ <=> Cyclohexanol + NAD+ + H2O (R06945, EC 1.14.15.3, 1.14.13.-)

[Pathways]
Caprolactam degradation (map00930)
Microbial metabolism in diverse environments (map01120)

[Cross-references]
CAS: 110-82-7
PubChem: 13426
PDB-CCD: CHX[PDBj]
NIKKAJI: J2.882G
